Eph receptor A2
KEGG ortholog K05103
Symbol: EPHA2, ECK
EC: 2.7.10.1

Pathways:
* MAPK signaling pathway (map04010)
* Ras signaling pathway (map04014)
* Rap1 signaling pathway (map04015)
* PI3K-Akt signaling pathway (map04151)
* Axon guidance (map04360)

Diseases:
* Cataract (H01202)

Functional classification:
* KEGG Orthology (KO) > Brite Hierarchies > Protein families: metabolism > Protein kinases
* Enzymes > 2. Transferases > 2.7  Transferring phosphorus-containing groups > 2.7.10  Protein-tyrosine kinases > 2.7.10.1  receptor protein-tyrosine kinase
* Protein kinases > Receptor tyrosine kinases (RTK) > EPH family [OT]

Genes in model organisms:
* Homo sapiens (human): EPHA2
* Mus musculus (house mouse): Epha2
* Rattus norvegicus (rat): Epha2
* Danio rerio (zebrafish): epha2a, epha2b

Cross-references:
* GO: 0005003

References:
* Lindberg RA and Hunter T. cDNA cloning and characterization of eck, an epithelial cell receptor protein-tyrosine kinase in the eph/elk family of protein kinases. Mol Cell Biol 10:6316-24 (1990) PMID:2174105
* Pitulescu ME and Adams RH. Eph/ephrin molecules--a hub for signaling and endocytosis. Genes Dev 24:2480-92 (2010) doi:10.1101/gad.1973910
